Cardiac ion channels blockade
Key event 2282, AOP-Wiki

Level of organisation: Molecular
Downstream events: Prolongation of Action Potential Duration

Part of:
- Cardiac ion channels blockade  leading to  increased incidence of cardiovascular morbidity and mortality (AOP 519, as molecular initiating event)